Moebius syndrome
KEGG disease H01840
Also called: Mobius syndrome
Category: Congenital malformation

Moebius syndrome (MBS) is a complex, rare developmental anomaly of the hindbrain, that has been described as the combination of congenital palsies of the facial and abducens cranial nerves. Other cranial neuropathies can also be found, most notably cranial nerves V, IX, X, and XII. The disorder presents with varying phenotype and severity. Frequently, it has additional features including orofacial malformations, limb defects, and musculoskeletal, behavioral, and cognitive abnormalities. The specific etiology of MBS is unknown, and theories of the underlying pathophysiology and genetics are numerous. The two main theories underlying the pathogenesis of MBS are an embryological developmental defect in the rhombomere segments including the facial nerve nuclei and an interruption of the vascular supply resulting in ischemia. It has also been reported that mutations in the MBS1, MBS2, and MBS3 gene loci all have contributed to the development of MBS through various pathways. HOX family genes coding for homeobox domains, also, have been implicated in the abnormal development of the human brain.

Classification
Human diseases in ICD-11 classification > 20 Developmental anomalies > Multiple developmental anomalies or syndromes > LD2F  Syndromes with multiple structural anomalies, without predominant body system involvement

Cross-references
ICD-11: LD2F.1Y
MeSH: D020331
OMIM: 157900

References
MacKinnon S et al. Diagnostic distinctions and genetic analysis of patients diagnosed with moebius syndrome. Ophthalmology 121:1461-8 (2014) doi:10.1016/j.ophtha.2014.01.006
Kadakia S et al. Examining the genetics of congenital facial paralysis--a closer look at Moebius syndrome. Oral Maxillofac Surg 19:109-16 (2015) doi:10.1007/s10006-015-0485-6
